epigallocatechin-3-O-gallate epigallocatechin dimer
Homo sapiens, Comparative Toxicogenomics Database, MeSH C576796

Epigallocatechin-3-O-gallate epigallocatechin dimer results in increased cleavage of protein:
- CASP9, PARP1 (PMID 35970427)

Epigallocatechin-3-O-gallate epigallocatechin dimer results in decreased expression of protein:
- CDK2 (PMID 35970427)

Interactions in context:
- epigallocatechin-3-O-gallate epigallocatechin dimer binds to and affects the folding of and results in decreased phosphorylation of EGFR protein (PMID 35970427)

Effects on cell and tissue processes:
- epigallocatechin-3-O-gallate epigallocatechin dimer results in increased positive regulation of apoptotic process, in Lung, Cell Line, Tumor (PMID 35970427)
- epigallocatechin-3-O-gallate epigallocatechin dimer results in decreased positive regulation of cell cycle process, in Lung, Cell Line, Tumor (PMID 35970427)
- epigallocatechin-3-O-gallate epigallocatechin dimer results in decreased positive regulation of cell migration, in Lung, Cell Line, Tumor (PMID 35970427)
- epigallocatechin-3-O-gallate epigallocatechin dimer results in decreased positive regulation of cell population proliferation, in Lung, Cell Line, Tumor (PMID 35970427)
